PPM1E (Homo sapiens): relations recorded in Comparative Toxicogenomics Database
Pathway Commons computed the links between genes from records about chemicals. Many just mean that two genes share a chemical or a treatment in the cited papers.

PPM1E has its expression controlled by EGF [PMID 24758408].
PPM1E has its state changed by OGA.
PPM1E is affected by (+)-catechin [PMID 24763279]; 17beta-estradiol [PMID 19167446, 19619570, 24758408, 32622090]; 2,3,7,8-tetrachlorodibenzodioxine [PMID 19619570, 33387578]; CGP 52608 [PMID 28238834]; Resveratrol [PMID 19167446]; S-(1,2-dichlorovinyl)-L-cysteine [PMID 35811015]; aflatoxin B1 [PMID 30157460]; all-trans-retinoic acid [PMID 21934132]; aristolochic acid A [PMID 33212167]; benzo[a]pyrene [PMID 27901495, 30157460]; cosmetic [PMID 33325755]; coumestrol [PMID 19167446]; crocidolite asbestos [PMID 29523930]; cyclosporin A [PMID 20106945, 27989131]; enzyme inhibitor [PMID 23301498]; flame retardant [PMID 33325755]; lipopolysaccharide [PMID 35811015]; methyl methanesulfonate [PMID 23649840]; paracetamol [PMID 29067470, 33387578]; perfluorooctanoic acid [PMID 33325755]; phytoestrogen [PMID 33325755]; plasticiser [PMID 33325755]; sodium arsenite [PMID 34032870]; sunitinib [PMID 31533062]; thapsigargin [PMID 22378314].
PPM1E is affected by trichostatin A [PMID 24935251]; tunicamycin [PMID 22378314]; valproic acid [PMID 23179753, 24935251, 25192806, 25979313, 29154799].
PPM1E is in a complex with RORA.